Drug: Palmidrol (INN)
KEGG drug D08328

Properties:
- Formula: C18H37NO2
- Exact mass: 299.2824
- Mol weight: 299.49

Efficacy:
- Anti-inflammatory

Comment:
- Same as: C16512

Cross-references:
- CAS: 544-31-0
- PubChem: 96025015
- ChEBI: 71464
- LigandBox: D08328
- J-GLOBAL: J6.414I
